Pathway figure: Saturated and unsaturated fatty acid metabolic pathways and mevalonate and isoprenoid biosynthesis at intermediate and mature stages of YGD and MPT zygotic embryos
Paper: Proteomic Profiling of Cocos nucifera L. Zygotic Embryos during Maturation of Dwarf and Tall Cultivars: The Dynamics of Carbohydrate and Fatty Acid Metabolism. María Inés Granados-Alegría, et al. Int J Mol Sci. 2024 Aug;25(15). PMC11312736, F8
Possible Homo sapiens genes, matched automatically to the figure's text: MCAT, ACAT2, HMGCR, MVD, IDI1, ECH1

Caption: Overview of the saturated and unsaturated fatty acid metabolic pathways and mevalonate and isoprenoid biosynthesis at intermediate and mature stages of YGD and MPT zygotic embryos. (A) saturated fatty acid biosynthesis, (B) saturated fatty acid degradation, (C) mevalonate and isoprenoid biosynthesis, (D) polyunsaturated fatty acids (PUFAs) degradation. The black bars correspond to MPT, while the empty bars correspond to YGD. The dotted arrows represent several reaction steps that connect pathways, the continuous arrows represent a direct reaction of the pathway. The boxes outlined in red represent metabolic pathways. ACSL = putative long chain acyl-CoA synthetase; CPT1A = carnitine palmitoyltransferase 1; CPT2 = carnitine palmitoyltransferase 1; ACADVL = acyl-CoA dehydrogenase; echA1 = enoyl-CoA hydratase; HACL1 = 2-hydroxy acyl-CoA lyase; fadA = acetyl-CoA acyltransferase; ACAT = acetyl-CoA acetyltransferase, cytosolic 1; Polyprenyl_synt = geranylgeranyl pyrophosphate synthase large subunit 1 chloroplastic
